# FRA3, Type II inositol-1,4,5-trisphosphate 5-phosphatase FRA3 (Arabidopsis thaliana)

Lipid-related gene in the LIPID MAPS Proteome Database (LMP011420). Gene ID 842869. UniProt Q84W55.

Synonyms: F5I14.11; F5I14_11; FRA3; FRAGILE FIBER3
EC Number: 3.1.3.36
Biophysicochemical Properties: Kinetic parameters: KM=63 uM for PtdIns(4,5)P2 (at pH 7.0 and 22 degrees Celsius); KM=299 uM for PtdIns(3,4,5)P3 (at pH 7.0 and 22 degrees Celsius); KM=1040 uM for PtdIns(1,4,5)P3 (at pH 6.5 and 22 degrees Celsius); Vmax=240 pmol/min/ug enzyme with PtdIns(4,5)P2 as substrate (at pH 7.0 and 22 degrees Celsius); Vmax=365 pmol/min/ug enzyme with PtdIns(3,4,5)P3 as substrate (at pH 7.0 and 22 degrees Celsius); Vmax=504 pmol/min/ug enzyme with PtdIns(1,4,5)P3 as substrate (at pH 6.5 and 22 degrees Celsius); pH dependence: Optimum pH is 6.5 with PtdIns(1,4,5)P3 as substrate, 7.5 with PtdIns(3,4,5)P3 as substrate, and 6.5-8.5 with PtdIns(4,5)P2 as substrate.; Temperature dependence: Optimum temperature is 22 degrees Celsius with PtdIns(1,4,5)P3 as substrate, and 22-37 degrees Celsius with PtdIns(4,5)P2 and PtdIns(3,4,5)P3 as substrates.;
Catalytic Activity: 1-phosphatidyl-1D-myo-inositol 4,5- bisphosphate + H(2)O = 1-phosphatidyl-1D-myo-inositol 4-phosphate + phosphate. {ECO:0000269 PubMed:15539468}.
Cofactor: Name=Mg(2+); Xref=ChEBI:CHEBI:18420; Evidence={ECO:0000269 PubMed:15539468};
Function: Required for secondary wall synthesis and actin organization in fiber cells. Has phosphatase activity toward PtdIns(4,5)P2, PtdIns(3,4,5)P3 and Ins(1,4,5)P3. Has a higher substrate affinity toward PtdIns(4,5)P2. {ECO:0000269 PubMed:15539468}.
Similarity: Belongs to the inositol 1,4,5-trisphosphate 5- phosphatase type II family. {ECO:0000305}.
Similarity: Contains 6 WD repeats. {ECO:0000305}.
Tissue Specificity: Predominantly expressed in interfascicular fibers and vascular bundles. Expressed in seedlings, stems, roots and flowers. Expressed at lower level in mature leaves. {ECO:0000269 PubMed:15539468}.
Reactome pathways: Rho GTPase cycle; Signaling by Rho GTPases; Synthesis of IP2, IP, and Ins in the cytosol; Synthesis of IP3 and IP4 in the cytosol
GO function: metal ion binding (IEA); phosphatidylinositol-4,5-bisphosphate 5-phosphatase activity (IEA)
GO process: phosphatidylinositol dephosphorylation (IEA)
Domains: Endonuclease/exonuclease/phosphatase; Inositol polyphosphate-related phosphatase; WD40/YVTN repeat-like-containing domain; WD40_repeat